GABA (made or released through SLC6A8+GAD2)
Organism: Homo sapiens

Receptors in cell-cell communication lists:
- GABBR1 (Gamma-aminobutyric acid type B receptor subunit 1): listed by CellPhoneDB v5; Signaling by GABA; ligand-receptor
- GABBR2 (Gamma-aminobutyric acid type B receptor subunit 2): listed by CellPhoneDB v5; Signaling by GABA; ligand-receptor
- GABRA1+GABRB2: listed by CellPhoneDB v5; Signaling by GABA; ligand-receptor
- GABRA1+GABRB2+GABRD: listed by CellPhoneDB v5; Signaling by GABA; ligand-receptor
- GABRA1+GABRB2+GABRG2: listed by CellPhoneDB v5; Signaling by GABA; ligand-receptor
- GABRA1+GABRB3: listed by CellPhoneDB v5; Signaling by GABA; ligand-receptor
- GABRA1+GABRB3+GABRG2: listed by CellPhoneDB v5; Signaling by GABA; ligand-receptor
- GABRA2+GABRB3+GABRG2: listed by CellPhoneDB v5; Signaling by GABA; ligand-receptor
- GABRA3+GABRB3+GABRE: listed by CellPhoneDB v5; Signaling by GABA; ligand-receptor
- GABRA3+GABRB3+GABRG2: listed by CellPhoneDB v5; Signaling by GABA; ligand-receptor
- GABRA3+GABRB3+GABRQ: listed by CellPhoneDB v5; Signaling by GABA; ligand-receptor
- GABRA4+GABRB2+GABRD: listed by CellPhoneDB v5; Signaling by GABA; ligand-receptor
- GABRA4+GABRB3+GABRD: listed by CellPhoneDB v5; Signaling by GABA; ligand-receptor
- GABRA4+GABRB3+GABRG2: listed by CellPhoneDB v5; Signaling by GABA; ligand-receptor
- GABRA5+GABRB3+GABRG2: listed by CellPhoneDB v5; Signaling by GABA; ligand-receptor
- GABRA6+GABRB3+GABRD: listed by CellPhoneDB v5; Signaling by GABA; ligand-receptor
- GABRA6+GABRB3+GABRG2: listed by CellPhoneDB v5; Signaling by GABA; ligand-receptor